Pathway figure: Tenuazonic acid (TeA) biosynthesis
Paper: Secondary Metabolites of the Rice Blast Fungus Pyricularia oryzae: Biosynthesis and Biological Function. Takayuki Motoyama. Int J Mol Sci. 2020 Nov;21(22):8698. PMC7698770, F5

Caption: Tenuazonic acid (TeA) biosynthesis. (a) Comparison of domain structures. (b) Biosynthetic pathway of TeA.
